Pathway: molybdopterin biosynthesis
Organism: Listeria welshimeri serovar 6b (strain ATCC 35897 / DSM 20650 / CCUG 15529 / CIP 8149 / NCTC 11857 / SLCC 5334 / V8)

Class: Cofactor biosynthesis

Member: GTP 3',8-cyclase, gene moaA (lwe1024), UniProt A0AHG0, EC 4.1.99.22
  GTP + AH2 + S-adenosyl-L-methionine = (8S)-3',8-cyclo-7,8-dihydroguanosine 5'-triphosphate + 5'-deoxyadenosine + L-methionine + A + H(+) [RHEA:49576]
  Cofactors: [4Fe-4S] cluster
  Evidence for the pathway: by sequence model
Member: Cyclic pyranopterin monophosphate synthase, gene moaC (lwe1023), UniProt A0AHF9, EC 4.6.1.17
  (8S)-3',8-cyclo-7,8-dihydroguanosine 5'-triphosphate = cyclic pyranopterin phosphate + diphosphate [RHEA:49580]
  Function: Catalyzes the conversion of (8S)-3',8-cyclo-7,8-dihydroguanosine 5'-triphosphate to cyclic pyranopterin monophosphate (cPMP).
  Evidence for the pathway: by sequence model
